# SEMA7A
Organism: Homo sapiens

Complexes listed under this subunit:
PlexinC1-SEMA7A complex: PLXNC1 x2, SEMA7A x2 [CORUM, Compleat, PDB; PMID 10520995; PDB:3nvq]